EC 1.1.1.224: mannose-6-phosphate 6-reductase

Reaction catalysed:
- D-mannitol 1-phosphate + NADP(+) = D-mannose 6-phosphate + NADPH + H(+)
Other names: NADPH-dependent M6P reductase; NADPH-mannose-6-P reductase
Comments:
- Involved in the biosynthesis of mannitol in celery (Apium graveolens) leaves.
Class: Oxidoreductases (EC 1.-.-.-) > Acting on the CH-OH group of donors (EC 1.1.-.-) > With NAD(+) or NADP(+) as acceptor (EC 1.1.1.-)
Rhea reactions: D-mannitol 1-phosphate + NADP(+) = D-mannose 6-phosphate + NADPH + H(+) (RHEA:14925)
